A KEGG ortholog group

[Functional classification]
- KEGG Orthology (KO) > Brite Hierarchies > Protein families: genetic information processing > Transcription factors
- Transcription factors > Prokaryotic type > Helix-turn-helix > ArsR family

Name of this ortholog: ArsR family transcriptional regulator, virulence genes transcriptional regulator
KEGG ortholog K22042
Symbol: hlyU

[Cross-references]
- COG: COG0640

[References]
- Williams SG et al. The transcriptional activator HlyU of Vibrio cholerae: nucleotide sequence and role in virulence gene expression. Mol Microbiol 9:751-60 (1993) PMID:8231807
